acenaphthene
Homo sapiens, Comparative Toxicogenomics Database, MeSH C042552

Acenaphthene results in decreased expression of mRNA:
- CXCL8 (PMID 23724284)

Acenaphthene results in increased activity of protein:
- NR1I3 (PMID 28927721)

Interactions in context:
- [acenaphthene co-treated with anthracene co-treated with 1,12-benzoperylene co-treated with 1,2,5,6-dibenzanthracene co-treated with fluorene co-treated with naphthalene co-treated with phenanthrene] results in increased activity of AHR protein (PMID 17665671)
- [acenaphthene co-treated with Benzo(a)pyrene] results in increased activity of AHR protein (PMID 17665671)
- [naphthalene co-treated with acenaphthene co-treated with 2-methylnaphthalene co-treated with 1-methylnaphthalene co-treated with Fluorine co-treated with phenanthrene] results in increased expression of CYP1A1 mRNA (PMID 38673911)
- CYP1B1 protein results in increased oxidation of acenaphthene (PMID 25642975)
- [CYP1B1 protein results in increased oxidation of acenaphthene] which results in increased chemical synthesis of acenaphthene-1-ol (PMID 25642975)
- [naphthalene co-treated with acenaphthene co-treated with 2-methylnaphthalene co-treated with 1-methylnaphthalene co-treated with Fluorine co-treated with phenanthrene] results in increased expression of CYP1B1 mRNA (PMID 38673911)
- CYP2A13 protein results in increased oxidation of acenaphthene (PMID 25642975)
- [CYP2A13 protein results in increased oxidation of acenaphthene] which results in increased chemical synthesis of acenaphthene-1-ol (PMID 25642975)
- CYP2A6 protein results in increased oxidation of acenaphthene (PMID 25642975)
- [CYP2A6 protein results in increased oxidation of acenaphthene] which results in increased chemical synthesis of acenaphthene-1-ol (PMID 25642975)
- [naphthalene co-treated with acenaphthene co-treated with 2-methylnaphthalene co-treated with 1-methylnaphthalene co-treated with Fluorine co-treated with phenanthrene] results in decreased expression of GSTA mRNA (PMID 38673911)
